MNXR177755: RXN0-6734.c

Reaction: 5'-deoxyadenosine (MNXM1103313) + alpha-D-ribose 1,2-cyclic phosphate 5-phosphate (MNXM13282) + L-methionine (MNXM738804) + methane (MNXM739586) = alpha-D-ribose 1-methylphosphonate 5-phosphate (MNXM13283) + S-adenosyl-L-methionine (MNXM1363767)
Not balanced or not checked.

The same reaction in each source database:
- ModelSEED rxn26459 (RXN0-6734.c): S-Adenosyl-L-methionine + H+ + PRPn = L-Methionine + Methane + 5'-Deoxyadenosine + 5-phospho-alpha-D-ribosyl 1,2-cyclic phosphate
